MNXR179812: R_leucocyanidin_2_oxoglutarate_oxygen_oxidoreductase

Reaction: 2-oxoglutarate (MNXM1368744) + (2R,3S,4S)-leucocyanidin (MNXM727079) + O2 (MNXM735438) = IdB 1027 (MNXM1372543) + CO2 (MNXM13) + succinate (MNXM25) + H2O (WATER)
Not balanced or not checked.
Compounds:
- 2-oxoglutarate (MNXM1368744; chebi:16810), C5H4O5, charge -2, SMILES O=C([O-])CCC(=O)C(=O)[O-]
- (2R,3S,4S)-leucocyanidin (MNXM727079; chebi:11412), C15H14O7, charge 0, SMILES OC1=CC(O)=C2C(=C1)O[C@H](C1=CC(O)=C(O)C=C1)[C@@H](O)[C@H]2O
- O2 (MNXM735438; chebi:15379), O2, charge 0, SMILES O=O
- IdB 1027 (MNXM1372543; seedM:cpd03502), C15H9O6, charge -1, SMILES O=C1C=C([O-])C2=CC(=O)C(C3=CC=C(O)C(O)=C3)OC2=C1
- CO2 (MNXM13; chebi:16526), CO2, charge 0, SMILES O=C=O
- succinate (MNXM25; chebi:30031), C4H4O4, charge -2, SMILES O=C([O-])CCC(=O)[O-]
- H2O (WATER; mnx:WATER), H2O, charge 0, SMILES [H]O[H]

The same reaction in each source database:
- ModelSEED rxn31465 (R_leucocyanidin_2_oxoglutarate_oxygen_oxidoreductase; R_R05036_c): O2 + 2-Oxoglutarate + Resivit = H2O + CO2 + Succinate + 3 H+ + IdB 1027
